HMGB4
Organism: Homo sapiens
Identifier: Q8WW32
Protein name: High mobility group protein B4

Regulation collected from pathway and interaction resources:
- Binding partners, no direction known: CEP70 [HuRI, IntAct; PMID 25416956, 32296183]

Intercellular roles and location: intracellular